ZPR1P1 (Homo sapiens): relations recorded in Comparative Toxicogenomics Database

ZPR1P1 is affected by folic acid [PMID 21867686]; silicon dioxide [PMID 25895662].